Organism: Homo sapiens
Source: PhosphoSitePlus regulatory sites

Modified sites with a known effect (1):
- K23 ubiquitylation: NQIRDARkACGDSTL | function: phosphorylation | process: signaling pathway regulation | note: KCTD2/KCTD5-CUL3-RING E3 ligase promotes cAMP signaling in cancer-derived cell lines | PMID 34342229

Protein: GNB2 (G protein subunit beta 2)
Protein type: G protein; G protein, heterotrimeric; G protein, heterotrimeric beta
UniProt: P62879
